One subsystem of iYS854, a genome-scale metabolic model of Staphylococcus aureus subsp. aureus USA300_TCH1516: 157 reactions and 99 genes.

1. 5'-deoxyadenosine nuclosidase
   5'-Deoxyadenosine + H2O -> 5'-deoxyribose + Adenine  (cytosol)
   Genes: USA300HOU_RS08520

2. Adenine phosphoribosyltransferase, EC 2.4.2.8, 2.4.2.7
   Adenine + 5-Phospho-alpha-D-ribose 1-diphosphate -> AMP + Diphosphate  (cytosol)
   Genes: USA300HOU_RS08700

3. Purine-nucleoside phosphorylase (Adenosine)
   Adenosine + H+ + Phosphate <-> Adenine + Alpha-D-Ribose 1-phosphate  (cytosol)
   Genes: USA300HOU_RS11545 or USA300HOU_RS00720

4. Purine-nucleoside phosphorylase (Deoxyadenosine)
   Deoxyadenosine + H+ + Phosphate <-> 2-Deoxy-D-ribose 1-phosphate + Adenine  (cytosol)
   Genes: USA300HOU_RS11545 or USA300HOU_RS00720

5. Deoxyuridine phosphorylase
   Deoxyuridine + H+ + Phosphate <-> 2-Deoxy-D-ribose 1-phosphate + Uracil  (cytosol)
   Genes: (USA300HOU_RS11545 or USA300HOU_RS00720) or deoA

6. Purine-nucleoside phosphorylase (Deoxyinosine)
   Deoxyinosine + H+ + Phosphate <-> 2-Deoxy-D-ribose 1-phosphate + Hypoxanthine  (cytosol)
   Genes: USA300HOU_RS11545 or USA300HOU_RS00720

7. Phosphopentomutase 2 (deoxyribose), EC 5.4.2.7
   2-Deoxy-D-ribose 1-phosphate <-> 2-Deoxy-D-ribose 5-phosphate  (cytosol)
   Genes: USA300HOU_RS00735

8. Deoxyribose-phosphate aldolase, EC 4.1.2.4
   2-Deoxy-D-ribose 5-phosphate <-> Acetaldehyde + Glyceraldehyde 3-phosphate  (cytosol)
   Genes: USA300HOU_RS11540 or USA300HOU_RS00730

9. Purine-nucleoside phosphorylase (Deoxyguanosine)
   Deoxyguanosine + H+ + Phosphate <-> 2-Deoxy-D-ribose 1-phosphate + Guanine  (cytosol)
   Genes: USA300HOU_RS11545 or USA300HOU_RS00720

10. Thymidine phosphorylase, EC 2.4.2.4, 2.4.2.2
   Phosphate + Thymidine <-> 2-Deoxy-D-ribose 1-phosphate + Thymine  (cytosol)
   Genes: deoA

11. Guanine phosphoribosyltransferase, EC 2.4.2.8, 2.4.2.7, 2.4.2.22
   Guanine + 5-Phospho-alpha-D-ribose 1-diphosphate -> GMP + Diphosphate  (cytosol)
   Genes: USA300HOU_RS02615

12. Guanylate kinase (GMP:ATP), EC 2.7.4.8
   ATP + GMP <-> ADP + GDP  (cytosol)
   Genes: USA300HOU_RS06075

13. GMP reductase, EC 1.7.1.7
   GMP + 2 H+ + NADPH -> IMP + NADP+ + Ammonium  (cytosol)
   Genes: USA300HOU_RS06800

14. Adenylosuccinate synthase, EC 6.3.4.4
   L-Aspartate + GTP + IMP -> N6-(1,2-Dicarboxyethyl)-AMP + GDP + 2 H+ + Phosphate  (cytosol)
   Genes: USA300HOU_RS00085

15. Adenylsuccinate lyase, EC 4.3.2.2
   N6-(1,2-Dicarboxyethyl)-AMP <-> AMP + Fumarate  (cytosol)
   Genes: USA300HOU_RS10360

16. Adenylosuccinate lyase, EC 4.3.2.2
   (S)-2-[5-Amino-1-(5-phospho-D-ribosyl)imidazole-4-carboxamido]succinate <-> 5-Amino-1-(5-Phospho-D-ribosyl)imidazole-4-carboxamide + Fumarate  (cytosol)
   Genes: USA300HOU_RS10360

17. Phosphoribosylaminoimidazolecarboxamide formyltransferase, EC 2.1.2.3
   10-Formyltetrahydrofolate + 5-Amino-1-(5-Phospho-D-ribosyl)imidazole-4-carboxamide <-> 5-Formamido-1-(5-phospho-D-ribosyl)imidazole-4-carboxamide + 5,6,7,8-Tetrahydrofolate  (cytosol)
   Genes: USA300HOU_RS05345

18. IMP cyclohydrolase, EC 2.1.2.3, 3.5.4.10
   H2O + IMP <-> 5-Formamido-1-(5-phospho-D-ribosyl)imidazole-4-carboxamide  (cytosol)
   Genes: USA300HOU_RS05345

19. Phosphoribosylglycinamide formyltransferase, EC 2.1.2.2
   10-Formyltetrahydrofolate + N1-(5-Phospho-D-ribosyl)glycinamide <-> N2-Formyl-N1-(5-phospho-D-ribosyl)glycinamide + H+ + 5,6,7,8-Tetrahydrofolate  (cytosol)
   Genes: USA300HOU_RS05340

20. Phosphoribosylformylglycinamidine synthase, EC 6.3.5.3
   ATP + N2-Formyl-N1-(5-phospho-D-ribosyl)glycinamide + L-Glutamine + H2O -> ADP + 2-(Formamido)-N1-(5-phospho-D-ribosyl)acetamidine + L-Glutamate + H+ + Phosphate  (cytosol)
   Genes: USA300HOU_RS05325 and USA300HOU_RS05320 and USA300HOU_RS05315

21. Phosphoribosylaminoimidazole synthetase, EC 6.3.3.1
   ATP + 2-(Formamido)-N1-(5-phospho-D-ribosyl)acetamidine -> ADP + 5-amino-1-(5-phospho-D-ribosyl)imidazole + H+ + Phosphate  (cytosol)
   Genes: USA300HOU_RS05335

22. Phosphoribosylaminoimidazole carboxylase, EC 6.3.4.18
   5-amino-1-(5-phospho-D-ribosyl)imidazole + ATP + Bicarbonate -> 5-phosphoribosyl-5-carboxyaminoimidazole + ADP + H+ + Phosphate  (cytosol)
   Genes: USA300HOU_RS05305

23. Phosphoribosylaminoimidazole carboxylase (mutase rxn), EC 5.4.99.18
   5-amino-1-(5-phospho-D-ribosyl)imidazole-4-carboxylate <-> 5-phosphoribosyl-5-carboxyaminoimidazole  (cytosol)
   Genes: USA300HOU_RS05300

24. NCAIR synthetase and NCAIR mutase
   5-amino-1-(5-phospho-D-ribosyl)imidazole + ATP + Bicarbonate -> 5-amino-1-(5-phospho-D-ribosyl)imidazole-4-carboxylate + ADP + H+ + Phosphate  (cytosol)
   Genes: USA300HOU_RS05305 and USA300HOU_RS05300

25. Phosphoribosylaminoimidazole carboxylase, EC 4.1.1.21
   5-amino-1-(5-phospho-D-ribosyl)imidazole-4-carboxylate + H+ -> 5-amino-1-(5-phospho-D-ribosyl)imidazole + CO2  (cytosol)
   Genes: USA300HOU_RS05300

26. Phosphoribosylaminoimidazolesuccinocarboxamide synthase, EC 6.3.2.6
   5-amino-1-(5-phospho-D-ribosyl)imidazole-4-carboxylate + L-Aspartate + ATP -> (S)-2-[5-Amino-1-(5-phospho-D-ribosyl)imidazole-4-carboxamido]succinate + ADP + H+ + Phosphate  (cytosol)
   Genes: USA300HOU_RS05310

27. Glutamyl-tRNA synthetase
   ATP + L-Glutamate + H+ + TRNA (Glu) -> AMP + L-Glutamyl-tRNA(Glu) + Diphosphate  (cytosol)
   Genes: USA300HOU_RS02780

28. Glutamyl-tRNA reductase, EC 1.2.1.70
   L-Glutamyl-tRNA(Glu) + H+ + NADPH -> L-Glutamate 1-semialdehyde + NADP+ + TRNA (Glu)  (cytosol)
   Genes: USA300HOU_RS08855

29. Glu-tRNAGln-dependent amidotransferase
   ATP + L-Glutamine + L-Glutamyl-tRNA(Glu) + H2O -> ADP + L-Glutaminyl-tRNA(Gln) + L-Glutamate + H+ + Phosphate  (cytosol)
   Genes: gatA and USA300HOU_RS10325 and USA300HOU_RS10315

30. IMP dehydrogenase, EC 1.1.1.205
   H2O + IMP + NAD+ -> H+ + NADH + Xanthosine 5'-phosphate  (cytosol)
   Genes: USA300HOU_RS02065

31. GMP synthase, EC 6.3.5.2
   ATP + L-Glutamine + H2O + Xanthosine 5'-phosphate -> AMP + L-Glutamate + GMP + 2 H+ + Diphosphate  (cytosol)
   Genes: USA300HOU_RS02070

32. 5'-nucleotidase (GMP), EC 3.1.3.5
   GMP + H2O -> Guanosine + Phosphate  (cytosol)
   Genes: USA300HOU_RS05075 or USA300HOU_RS00765

33. 3  nucleotidase  guanosine 3  phosphate, EC 3.1.3.6
   Guanosine 3 phosphate + H2O <-> Guanosine + Phosphate  (cytosol)
   Genes: USA300HOU_RS05075 or USA300HOU_RS00765

34. Ribosylpyrimidine nucleosidase, EC 3.2.2.8, 3.2.2.1
   Guanosine + H2O -> Guanine + D-Ribose  (cytosol)
   Genes: USA300HOU_RS01260 or USA300HOU_RS12360

35. Purine-nucleoside phosphorylase (Guanosine)
   Guanosine + H+ + Phosphate -> Guanine + Alpha-D-Ribose 1-phosphate  (cytosol)
   Genes: USA300HOU_RS11545 or USA300HOU_RS00720

36. Purine-nucleoside phosphorylase (Xanthosine)
   H+ + Phosphate + Xanthosine <-> Alpha-D-Ribose 1-phosphate + Xanthine  (cytosol)
   Genes: USA300HOU_RS11545 or USA300HOU_RS00720

37. Pyrimidine-nucleoside phosphorylase (cytosine)
   Cytidine + H+ + Phosphate <-> Cytosine + Alpha-D-Ribose 1-phosphate  (cytosol)
   Genes: deoA

38. Purine-nucleoside phosphorylase (Inosine)
   H+ + Inosine + Phosphate <-> Hypoxanthine + Alpha-D-Ribose 1-phosphate  (cytosol)
   Genes: USA300HOU_RS11545 or USA300HOU_RS00720

39. Hypoxanthine phosphoribosyltransferase (Hypoxanthine), EC 2.4.2.8
   Hypoxanthine + 5-Phospho-alpha-D-ribose 1-diphosphate -> IMP + Diphosphate  (cytosol)
   Genes: USA300HOU_RS02615

40. Xanthine phosphoribosyltransferase, EC 2.4.2.8, 2.4.2.22
   5-Phospho-alpha-D-ribose 1-diphosphate + Xanthine -> Diphosphate + Xanthosine 5'-phosphate  (cytosol)
   Genes: USA300HOU_RS02055

41. 5'-nucleotidase (XMP), EC 3.1.3.5
   H2O + Xanthosine 5'-phosphate -> Phosphate + Xanthosine  (cytosol)
   Genes: USA300HOU_RS05075 or USA300HOU_RS00765

42. Xanthosine hydrolase, EC 3.2.2.1
   H2O + Xanthosine -> D-Ribose + Xanthine  (cytosol)
   Genes: USA300HOU_RS01260 or USA300HOU_RS12360

43. Uracil phosphoribosyltransferase, EC 2.4.2.9
   5-Phospho-alpha-D-ribose 1-diphosphate + Uracil -> Diphosphate + UMP  (cytosol)
   Genes: USA300HOU_RS06020 or USA300HOU_RS11405

44. 5'-nucleotidase (UMP), EC 3.1.3.5
   H2O + UMP -> Phosphate + Uridine  (cytosol)
   Genes: USA300HOU_RS05075 or USA300HOU_RS00765

45. 3  nucleotidase  3  UMP, EC 3.1.3.6
   3 UMP + H2O <-> Phosphate + Uridine  (cytosol)
   Genes: USA300HOU_RS05075 or USA300HOU_RS00765

46. DATP uridine 5'-phosphotransferase
   DATP + Uridine -> DADP + UMP  (cytosol)
   Genes: USA300HOU_RS08580

47. Adenylate kinase (d form)
   DAMP + DATP <-> 2 DADP  (cytosol)
   Genes: USA300HOU_RS12070

48. Deoxyadenylate kinase, EC 2.7.4.11, 2.7.4.13, 2.7.4.3
   ATP + DAMP <-> ADP + DADP  (cytosol)
   Genes: USA300HOU_RS12070

49. Nucleoside-diphosphate kinase (ATP:dADP), EC 2.7.4.6
   ATP + DADP <-> ADP + DATP  (cytosol)
   Genes: USA300HOU_RS07510

50. DATP cytidine 5'-phosphotransferase
   Cytidine + DATP -> CMP + DADP  (cytosol)
   Genes: USA300HOU_RS08580

51. DATP amine hydrolysis (spontaneous)
   DATP + H2O + H+ -> DITP(4-) + Ammonium  (cytosol)
   Genes: none (spontaneous)

52. Nucleoside-triphosphatase (dITP)
   DITP(4-) + H2O -> DIDP; 2'-deoxyinosine-5'-diphosphate(3-) + H+ + Phosphate  (cytosol)
   Genes: USA300HOU_RS05760

53. Nucleoside triphosphate pyrophosphorylase (ditp)
   DITP(4-) + H2O -> DIMP C10H12N4O7P + Diphosphate  (cytosol)
   Genes: USA300HOU_RS05760

54. UMP kinase, EC 2.7.4.4, 2.7.4.22, 2.7.4.14
   ATP + UMP <-> ADP + UDP  (cytosol)
   Genes: USA300HOU_RS06340 or USA300HOU_RS07570

55. DGTP uridine 5'-phosphotransferase
   DGTP + Uridine -> DGDP + UMP  (cytosol)
   Genes: USA300HOU_RS08580

56. Cytidylate kinase (dCMP,dGTP)
   Cytidine + DGTP <-> CMP + DGDP  (cytosol)
   Genes: USA300HOU_RS08580

57. Deoxyguanylate kinase (dGMP:ATP), EC 2.7.4.13, 2.7.4.12, 2.7.4.8
   ATP + DGMP <-> ADP + DGDP  (cytosol)
   Genes: USA300HOU_RS06075

58. Nucleoside-diphosphate kinase (ATP:dGDP), EC 2.7.4.6
   ATP + DGDP <-> ADP + DGTP  (cytosol)
   Genes: USA300HOU_RS07510

59. Nucleoside triphosphate pyrophosphorylase (dgtp)
   DGTP + H2O -> DGMP + Diphosphate  (cytosol)
   Genes: USA300HOU_RS05760

60. 5'-nucleotidase (dGMP), EC 3.1.3.5, 3.1.3.89
   DGMP + H2O -> Deoxyguanosine + Phosphate  (cytosol)
   Genes: USA300HOU_RS05075 or USA300HOU_RS00765

61. ATP deoxyguanosine 5'-phosphotransferase
   ATP + Deoxyguanosine -> ADP + DGMP  (cytosol)
   Genes: USA300HOU_RS02920 or USA300HOU_RS02925

62. DTTP uridine 5'-phosphotransferase
   DTTP + Uridine -> DTDP + UMP  (cytosol)
   Genes: USA300HOU_RS08580

63. DTTP cytidine 5'-phosphotransferase
   Cytidine + DTTP <-> CMP + DTDP  (cytosol)
   Genes: USA300HOU_RS08580

64. DTMP kinase, EC 2.7.4.13, 2.7.4.12, 2.7.4.9
   ATP + DTMP <-> ADP + DTDP  (cytosol)
   Genes: USA300HOU_RS02455

65. NAD kinase dTTP
   DTTP + NAD+ <-> DTDP + NADP+  (cytosol)
   Genes: USA300HOU_RS04990

66. Nucleoside-diphosphate kinase (ATP:dTDP), EC 2.7.4.6
   ATP + DTDP <-> ADP + DTTP  (cytosol)
   Genes: USA300HOU_RS07510

67. DUTP uridine 5'-phosphotransferase
   DUTP + Uridine -> DUDP + UMP  (cytosol)
   Genes: USA300HOU_RS08580

68. Nucleoside-diphosphate kinase (ATP:dUDP), EC 2.7.4.6
   ATP + DUDP <-> ADP + DUTP  (cytosol)
   Genes: USA300HOU_RS07510

69. DUTP cytidine 5'-phosphotransferase
   Cytidine + DUTP -> CMP + DUDP  (cytosol)
   Genes: USA300HOU_RS08580

70. DUTP diphosphatase
   DUTP + H2O -> DUMP + Diphosphate  (cytosol)
   Genes: USA300HOU_RS10720

71. 5'-nucleotidase (dUMP)
   DUMP + H2O -> Deoxyuridine + H+ + Phosphate  (cytosol)
   Genes: USA300HOU_RS11440 or USA300HOU_RS00125

72. Deoxyuridine kinase (ATP:Deoxyuridine)
   ATP + Deoxyuridine -> ADP + DUMP  (cytosol)
   Genes: USA300HOU_RS11440

73. Thymidylate synthase, EC 2.1.1.45
   DUMP + 5,10-Methylenetetrahydrofolate -> 7,8-Dihydrofolate + DTMP  (cytosol)
   Genes: USA300HOU_RS07295

74. 5'-nucleotidase (dTMP), EC 3.1.3.35, 3.1.3.89, 3.1.3.5
   DTMP + H2O -> Phosphate + Thymidine  (cytosol)
   Genes: USA300HOU_RS05075 or USA300HOU_RS00765

75. Thymidine kinase (ATP:thymidine)
   ATP + Thymidine -> ADP + DTMP  (cytosol)
   Genes: USA300HOU_RS11440

76. Uridylate kinase (dUMP), EC 2.7.4.13, 2.7.4.4, 2.7.4.9
   ATP + DUMP -> ADP + DUDP  (cytosol)
   Genes: USA300HOU_RS02455 or USA300HOU_RS06340

77. Pyrimidine-nucleoside phosphorylase (uracil)
   H+ + Phosphate + Uridine -> Alpha-D-Ribose 1-phosphate + Uracil  (cytosol)
   Genes: deoA

78. YUMP synthetase
   Alpha-D-Ribose 5-phosphate + Uracil <-> H2O + Pseudouridine 5 phosphate  (cytosol)
   Genes: (USA300HOU_RS12020 and USA300HOU_RS06405) or (USA300HOU_RS09310 and USA300HOU_RS06015 and USA300HOU_RS07985)

79. UTP uridine 5'-phosphotransferase
   Uridine + UTP -> UDP + UMP  (cytosol)
   Genes: USA300HOU_RS08580

80. Uridine kinase (ATP:Uridine)
   ATP + Uridine -> ADP + UMP  (cytosol)
   Genes: USA300HOU_RS08580

81. Uridine kinase (GTP:Uridine)
   GTP + Uridine -> GDP + UMP  (cytosol)
   Genes: USA300HOU_RS08580

82. Uridine kinase (ITP:Uridine)
   ITP + Uridine -> IDP + UMP  (cytosol)
   Genes: USA300HOU_RS08580

83. Adentylate kinase (ITP)
   AMP + ITP <-> ADP + IDP  (cytosol)
   Genes: USA300HOU_RS12070

84. Nucleoside diphosphate kinase  ATPIDP, EC 2.7.4.6
   ATP + IDP -> ADP + ITP  (cytosol)
   Genes: USA300HOU_RS07510

85. Nucleoside triphosphate pyrophosphorylase (itp)
   H2O + ITP -> IMP + Diphosphate  (cytosol)
   Genes: USA300HOU_RS05760

86. ITP cytidine 5'-phosphotransferase
   Cytidine + ITP -> CMP + IDP  (cytosol)
   Genes: USA300HOU_RS07570

87. DCTP uridine 5'-phosphotransferase
   DCTP + Uridine -> DCDP + UMP  (cytosol)
   Genes: USA300HOU_RS08580

88. Cytidylate kinase (dCMP), EC 2.7.4.13, 2.7.4.14, 2.7.4.25
   ATP + DCMP <-> ADP + DCDP  (cytosol)
   Genes: USA300HOU_RS07570

89. Nucleoside-diphosphate kinase (ATP:dCDP), EC 2.7.4.6
   ATP + DCDP <-> ADP + DCTP  (cytosol)
   Genes: USA300HOU_RS07510

90. DCTP cytidine 5'-phosphotransferase
   Cytidine + DCTP -> CMP + DCDP  (cytosol)
   Genes: USA300HOU_RS08580

91. 2  3  cyclic nucleotide 2  phosphodiesterase  2  3  cyclic CMP, EC 3.1.4.16
   2',3'-Cyclic CMP + H2O <-> 3 CMP + H+  (cytosol)
   Genes: USA300HOU_RS05075 or USA300HOU_RS00765

92. 3  nucleotidase  3  cMP, EC 3.1.3.6
   3 CMP + H2O <-> Cytidine + Phosphate  (cytosol)
   Genes: USA300HOU_RS05075 or USA300HOU_RS00765

93. Cytidine deaminase, EC 3.5.4.5
   Cytidine + H2O + H+ -> Ammonium + Uridine  (cytosol)
   Genes: USA300HOU_RS08365

94. Cytidine kinase (ATP)
   ATP + Cytidine -> ADP + CMP  (cytosol)
   Genes: USA300HOU_RS08580

95. Cytidine kinase (GTP)
   Cytidine + GTP -> CMP + GDP  (cytosol)
   Genes: USA300HOU_RS08580

96. UTP cytidine 5'-phosphotransferase
   Cytidine + UTP -> CMP + UDP  (cytosol)
   Genes: USA300HOU_RS08580

97. 2  3  cyclic nucleotide 2  phosphodiesterase  2  3   cyclic GMP, EC 3.1.4.16
   2',3'-Cyclic GMP + H2O <-> Guanosine 3 phosphate + H+  (cytosol)
   Genes: USA300HOU_RS05075 or USA300HOU_RS00765

98. Alanyl-tRNA synthetase, EC 6.1.1.7
   L-Alanine + ATP + TRNA(Ala) -> L-Alanyl-tRNA(Ala) + AMP + Diphosphate  (cytosol)
   Genes: USA300HOU_RS08615

99. Adenylate kinase, EC 2.7.4.3
   AMP + ATP <-> 2 ADP  (cytosol)
   Genes: USA300HOU_RS12070

100. Adenylate kinase (Inorganic triphosphate)
   AMP + H+ + Inorganic triphosphate <-> ADP + Diphosphate  (cytosol)
   Genes: USA300HOU_RS12070

101. Arginyl-tRNA synthetase, EC 6.1.1.19
   L-Arginine + ATP + TRNA(Arg) -> AMP + L-Arginyl-tRNA(Arg) + Diphosphate  (cytosol)
   Genes: USA300HOU_RS03230

102. Adentylate kinase (GTP), EC 2.7.4.10, 2.7.4.4
   AMP + GTP <-> ADP + GDP  (cytosol)
   Genes: USA300HOU_RS12070

103. Asparaginyl-tRNA synthetase, EC 6.1.1.22
   L-Asparagine + ATP + TRNA Asn -> AMP + L-Asparaginyl-tRNA(Asn) + Diphosphate  (cytosol)
   Genes: asnC

104. Adenylate cyclase, EC 4.6.1.1
   ATP -> CAMP + Diphosphate  (cytosol)
   Genes: USA300HOU_RS04975

105. Aspartyl-tRNA synthetase, EC 6.1.1.12, 6.1.1.23
   L-Aspartate + ATP + TRNA(Asp) -> AMP + L-Aspartyl-tRNA(Asp) + Diphosphate  (cytosol)
   Genes: USA300HOU_RS08675

106. ADPribose diphosphatase
   ADPribose + H2O -> AMP + Alpha-D-Ribose 5-phosphate  (cytosol)
   Genes: USA300HOU_RS08015

107. ATP pyridoxal 5'-phosphotransferase
   ATP + Pyridoxamine -> ADP + Pyridoxamine 5'-phosphate  (cytosol)
   Genes: USA300HOU_RS03035

108. Cysteinyl-tRNA synthetase, EC 6.1.1.16, 6.1.1.15
   ATP + L-Cysteine + TRNA(Cys) -> AMP + L-Cysteinyl-tRNA(Cys) + Diphosphate  (cytosol)
   Genes: USA300HOU_RS02790

109. Carbamate kinase
   ATP + CO2 + Ammonium -> ADP + Carbamoyl phosphate + H+  (cytosol)
   Genes: USA300HOU_RS14305 or USA300HOU_RS05865 or USA300HOU_RS00305

110. Aspartate carbamoyltransferase
   L-Aspartate + Carbamoyl phosphate -> N-Carbamoyl-L-aspartate + 2 H+ + Phosphate  (cytosol)
   Genes: USA300HOU_RS06030

111. Dihydroorotase, EC 3.5.2.3
   (S)-Dihydroorotate + H2O <-> N-Carbamoyl-L-aspartate + H+  (cytosol)
   Genes: USA300HOU_RS06035

112. Cytidylate kinase (CMP), EC 2.7.4.25, 2.7.4.14
   ATP + CMP <-> ADP + CDP  (cytosol)
   Genes: USA300HOU_RS07570

113. Nucleoside-diphosphate kinase (ATP:CDP), EC 2.7.4.6
   ATP + CDP <-> ADP + CTP  (cytosol)
   Genes: USA300HOU_RS07510

114. Ribonucleoside triphosphate reductase  CTP, EC 1.17.4.2
   CTP + Reduced thioredoxin -> DCTP + H2O + Oxidized thioredoxin  (cytosol)
   Genes: USA300HOU_RS14195 and USA300HOU_RS14200

115. Ribonucleoside-diphosphate reductase (CDP), EC 1.17.4.1
   CDP + Reduced thioredoxin -> DCDP + H2O + Oxidized thioredoxin  (cytosol)
   Genes: USA300HOU_RS03950 and USA300HOU_RS03945 and USA300HOU_RS03955

116. DCMP deaminase, EC 3.5.4.12
   DCMP + H2O + H+ -> DUMP + Ammonium  (cytosol)
   Genes: USA300HOU_RS08470

117. Dihydoorotic acid dehydrogenase  irreversible, EC 1.3.99.11
   (S)-Dihydroorotate + O2 -> Hydrogen peroxide + Orotate  (cytosol)
   Genes: USA300HOU_RS14040

118. Orotate phosphoribosyltransferase, EC 2.4.2.10
   Orotidine 5'-phosphate + Diphosphate <-> Orotate + 5-Phospho-alpha-D-ribose 1-diphosphate  (cytosol)
   Genes: USA300HOU_RS06055

119. Glutamine phosphoribosyldiphosphate amidotransferase, EC 2.4.2.14
   L-Glutamine + H2O + 5-Phospho-alpha-D-ribose 1-diphosphate -> L-Glutamate + Diphosphate + 5-Phospho-beta-D-ribosylamine  (cytosol)
   Genes: USA300HOU_RS05330

120. Phosphoribosylglycinamide synthase, EC 6.3.4.13
   ATP + Glycine + 5-Phospho-beta-D-ribosylamine -> ADP + N1-(5-Phospho-D-ribosyl)glycinamide + H+ + Phosphate  (cytosol)
   Genes: USA300HOU_RS05350

121. Dihydoorotic acid dehydrogenase NAD
   (S)-Dihydroorotate + NAD+ -> H+ + NADH + Orotate  (cytosol)
   Genes: USA300HOU_RS14040

122. Deoxyribokinase
   ATP + Deoxyribose -> 2-Deoxy-D-ribose 5-phosphate + ADP  (cytosol)
   Genes: USA300HOU_RS01400

123. Isoleucyl-tRNA synthetase, EC 6.1.1.5
   ATP + L-Isoleucine + TRNA(Ile) -> AMP + L-Isoleucyl-tRNA(Ile) + Diphosphate  (cytosol)
   Genes: USA300HOU_RS05995

124. Histidyl-tRNA synthetase, EC 6.1.1.21
   ATP + L-Histidine + TRNA(His) -> AMP + L-Histidyl-tRNA(His) + Diphosphate  (cytosol)
   Genes: USA300HOU_RS08680

125. Leucyl-tRNA synthetase, EC 6.1.1.4
   ATP + L-Leucine + TRNA(Leu) -> AMP + L-Leucyl-tRNA(Leu) + Diphosphate  (cytosol)
   Genes: USA300HOU_RS09335

126. Lysyl-tRNA synthetase, EC 6.1.1.6
   ATP + L-Lysine + TRNA(Lys) -> AMP + L-Lysine-tRNA (Lys) + Diphosphate  (cytosol)
   Genes: USA300HOU_RS02655

127. Glycyl-tRNA synthetase, EC 6.1.1.14
   ATP + Glycine + TRNA(Gly) -> AMP + Glycyl-tRNA(Gly) + Diphosphate  (cytosol)
   Genes: USA300HOU_RS08350

128. Methionyl-tRNA synthetase, EC 6.1.1.10
   ATP + L-Methionine + TRNA(Met) -> AMP + L-Methionyl-tRNA (Met) + Diphosphate  (cytosol)
   Genes: USA300HOU_RS02505 or (USA300HOU_RS06110 or USA300HOU_RS05260)

129. Nucleoside-diphosphate kinase (ATP:GDP), EC 2.7.4.6
   ATP + GDP <-> ADP + GTP  (cytosol)
   Genes: USA300HOU_RS07510

130. Nucleoside-diphosphate kinase (ATP:UDP), EC 2.7.4.6
   ATP + UDP <-> ADP + UTP  (cytosol)
   Genes: USA300HOU_RS07510

131. CTP synthase  NH3, EC 6.3.4.2
   ATP + Ammonium + UTP -> ADP + CTP + 2 H+ + Phosphate  (cytosol)
   Genes: USA300HOU_RS11480

132. Nucleoside triphosphate pyrophosphorylase (utp)
   H2O + UTP -> Diphosphate + UMP  (cytosol)
   Genes: USA300HOU_RS05760

133. Ribonucleoside triphosphate reductase  UTP, EC 1.17.4.2
   Reduced thioredoxin + UTP -> DUTP + H2O + Oxidized thioredoxin  (cytosol)
   Genes: USA300HOU_RS14195 and USA300HOU_RS14200

134. 5'-nucleotidase (dCMP), EC 3.1.3.5, 3.1.3.89
   DCMP + H2O -> Deoxycytidine + Phosphate  (cytosol)
   Genes: USA300HOU_RS05075 or USA300HOU_RS00765

135. Deoxycytidine deaminase, EC 3.5.4.5
   Deoxycytidine + H2O + H+ -> Deoxyuridine + Ammonium  (cytosol)
   Genes: USA300HOU_RS08365

136. 5'-nucleotidase (CMP), EC 3.1.3.5, 3.1.3.91
   CMP + H2O -> Cytidine + Phosphate  (cytosol)
   Genes: USA300HOU_RS05075 or USA300HOU_RS00765

137. 5'-nucleotidase (AMP), EC 3.1.3.5
   AMP + H2O -> Adenosine + Phosphate  (cytosol)
   Genes: USA300HOU_RS05075 or USA300HOU_RS00765

138. Adenosine deaminase, EC 3.5.4.4
   Adenosine + H2O + H+ -> Inosine + Ammonium  (cytosol)

139. Inosine hydrolase, EC 3.2.2.8, 3.2.2.2, 3.2.2.1
   H2O + Inosine -> Hypoxanthine + D-Ribose  (cytosol)
   Genes: USA300HOU_RS01260 or USA300HOU_RS12360

140. Adenosine hydrolase, EC 3.2.2.8, 3.2.2.7, 3.2.2.1
   Adenosine + H2O -> Adenine + D-Ribose  (cytosol)
   Genes: USA300HOU_RS01260 or USA300HOU_RS12360

141. Nucleoside triphosphate pyrophosphorylase (xtp)
   H2O + XTP -> Diphosphate + Xanthosine 5'-phosphate  (cytosol)
   Genes: USA300HOU_RS05760

142. Nucleoside triphosphate pyrophosphorylase (gtp)
   GTP + H2O -> GMP + Diphosphate  (cytosol)
   Genes: USA300HOU_RS05760

143. Phenylalanyl-tRNA synthetase, EC 6.1.1.20
   ATP + L-Phenylalanine + TRNA(Phe) -> AMP + L-Phenylalanyl-tRNA(Phe) + Diphosphate  (cytosol)
   Genes: USA300HOU_RS05690 and USA300HOU_RS05695 and USA300HOU_RS09255

144. Orotidine-5'-phosphate decarboxylase, EC 4.1.1.23
   H+ + Orotidine 5'-phosphate -> CO2 + UMP  (cytosol)
   Genes: USA300HOU_RS06050

145. Ribonucleoside-diphosphate reductase (ADP), EC 1.17.4.1
   ADP + Reduced thioredoxin -> DADP + H2O + Oxidized thioredoxin  (cytosol)
   Genes: USA300HOU_RS03950 and USA300HOU_RS03945 and USA300HOU_RS03955

146. Ribonucleoside-diphosphate reductase (GDP), EC 1.17.4.1
   GDP + Reduced thioredoxin -> DGDP + H2O + Oxidized thioredoxin  (cytosol)
   Genes: USA300HOU_RS03950 and USA300HOU_RS03945 and USA300HOU_RS03955

147. Ribonucleoside-diphosphate reductase (UDP), EC 1.17.4.1
   Reduced thioredoxin + UDP -> DUDP + H2O + Oxidized thioredoxin  (cytosol)
   Genes: USA300HOU_RS03950 and USA300HOU_RS03945 and USA300HOU_RS03955

148. Ribonucleoside triphosphate reductase  ATP, EC 1.17.4.2
   ATP + Reduced thioredoxin -> DATP + H2O + Oxidized thioredoxin  (cytosol)
   Genes: USA300HOU_RS14195 and USA300HOU_RS14200

149. Ribonucleoside triphosphate reductase  GTP, EC 1.17.4.2
   GTP + Reduced thioredoxin -> DGTP + H2O + Oxidized thioredoxin  (cytosol)
   Genes: USA300HOU_RS14195 and USA300HOU_RS14200

150. Prolyl-tRNA synthetase, EC 6.1.1.15
   ATP + L-Proline + TRNA(Pro) -> AMP + Diphosphate + L-Prolyl-tRNA(Pro)  (cytosol)
   Genes: USA300HOU_RS06365

151. Seryl-tRNA synthetase, EC 6.1.1.11
   ATP + L-Serine + TRNA(Ser) -> AMP + Diphosphate + L-Seryl-tRNA(Ser)  (cytosol)
   Genes: USA300HOU_RS00045

152. Threonyl-tRNA synthetase, EC 6.1.1.3
   ATP + L-Threonine + TRNA(Thr) -> AMP + Diphosphate + L-Threonyl-tRNA(Thr)  (cytosol)
   Genes: USA300HOU_RS08915

153. Tryptophanyl-tRNA synthetase, EC 6.1.1.2
   ATP + TRNA(Trp) + L-Tryptophan -> AMP + Diphosphate + L-Tryptophanyl-tRNA(Trp)  (cytosol)
   Genes: USA300HOU_RS04940

154. Valyl-tRNA synthetase, EC 6.1.1.9
   ATP + TRNA(Val) + L-Valine -> AMP + Diphosphate + L-Valyl-tRNA(Val)  (cytosol)
   Genes: USA300HOU_RS08810

155. Tyrosyl-tRNA synthetase, EC 6.1.1.1
   ATP + TRNA(Tyr) + L-Tyrosine -> AMP + Diphosphate + L-Tyrosyl-tRNA(Tyr)  (cytosol)
   Genes: USA300HOU_RS09175

156. Deoxyadenosine kinase
   ATP + Deoxyadenosine -> ADP + DAMP  (cytosol)
   Genes: USA300HOU_RS02925 or USA300HOU_RS02920

157. 5'-nucleotidase (dAMP), EC 3.1.3.5, 3.1.3.89
   DAMP + H2O <-> Deoxyadenosine + Phosphate  (cytosol)
   Genes: USA300HOU_RS00125

Genes: USA300HOU_RS08520, USA300HOU_RS05075, USA300HOU_RS00765, USA300HOU_RS05345, USA300HOU_RS05300, USA300HOU_RS05305, USA300HOU_RS08615, USA300HOU_RS12070, USA300HOU_RS03230, asnC, USA300HOU_RS06030, USA300HOU_RS04975, USA300HOU_RS01260, USA300HOU_RS12360, USA300HOU_RS08675, USA300HOU_RS08015, USA300HOU_RS08700, USA300HOU_RS10360, USA300HOU_RS03035, USA300HOU_RS00085, USA300HOU_RS02790, USA300HOU_RS14305, USA300HOU_RS05865, USA300HOU_RS00305, USA300HOU_RS08365, USA300HOU_RS08580, USA300HOU_RS07570, USA300HOU_RS02925, USA300HOU_RS02920, USA300HOU_RS08470, USA300HOU_RS11480, USA300HOU_RS06075, USA300HOU_RS06035, USA300HOU_RS14040, USA300HOU_RS01400, USA300HOU_RS11540, USA300HOU_RS00730, USA300HOU_RS02455, USA300HOU_RS11440, USA300HOU_RS11545, USA300HOU_RS00720, deoA, USA300HOU_RS10720, USA300HOU_RS05340, USA300HOU_RS08855, USA300HOU_RS02780, gatA, USA300HOU_RS10325, USA300HOU_RS10315, USA300HOU_RS05330, USA300HOU_RS02615, USA300HOU_RS05995, USA300HOU_RS02065, USA300HOU_RS08680, USA300HOU_RS09335, USA300HOU_RS02655, USA300HOU_RS08350, USA300HOU_RS04990, USA300HOU_RS02505, USA300HOU_RS06110, USA300HOU_RS05260, USA300HOU_RS07510, USA300HOU_RS06800, USA300HOU_RS02070, USA300HOU_RS00125, USA300HOU_RS05760, USA300HOU_RS05690, USA300HOU_RS05695, USA300HOU_RS09255, USA300HOU_RS06050, USA300HOU_RS06055, USA300HOU_RS00735, USA300HOU_RS03950, USA300HOU_RS03945, USA300HOU_RS03955, USA300HOU_RS14195, USA300HOU_RS14200, USA300HOU_RS05350, USA300HOU_RS05335, USA300HOU_RS05310, USA300HOU_RS05325, USA300HOU_RS05320, USA300HOU_RS05315, USA300HOU_RS06365, USA300HOU_RS00045, USA300HOU_RS08915, USA300HOU_RS06340, USA300HOU_RS07295, USA300HOU_RS06020, USA300HOU_RS11405, USA300HOU_RS04940, USA300HOU_RS08810, USA300HOU_RS09175, USA300HOU_RS02055, USA300HOU_RS12020, USA300HOU_RS06405, USA300HOU_RS09310, USA300HOU_RS06015, USA300HOU_RS07985

Subsystem: Nucleotide Metabolism